Rab11 family-interacting protein 5 (gene RAB11FIP5, UniProt Q9BXF6, HMDBP08542, locus 2p13); also called Gaf-1, Gamma-SNAP-associated factor 1, Phosphoprotein pp75, Rab11-FIP5, Rab11-interacting protein Rip11

Organism: Homo sapiens
Location: Cytoplasm; Peripheral membrane protein; Peripheral membrane protein; Mitochondrion membrane; Recycling endosome membrane
General function: Involved in protein transport
Specific function: Rab effector involved in protein trafficking from apical recycling endosomes to the apical plasma membrane
Domains: C2 (PF00168), RBD-FIP (PF09457)

Associated metabolites:
Guanosine triphosphate

Gene Ontology:
Component: organelle; membrane-bounded organelle; intracellular membrane-bounded organelle
Process: establishment of localization; transport; protein transport

References:
PMID 15489334, PMID 18669648, PMID 19690332, PMID 17081983, PMID 19413330, PMID 15144186, PMID 10048485, PMID 12470645, PMID 11163216, PMID 10545525, PMID 11278501